Organism: Homo sapiens
Category: Metabolite Pathway / Drug Action

Description:
Isothipendyl is a first-generation H1-antihistamine. H1-antihistamines interfere with the agonist action of histamine at the H1 receptor and are administered to attenuate inflammatory process in order to treat conditions such as allergic rhinitis, allergic conjunctivitis, and urticaria. H1-antihistamines act on H1 receptors in T-cells to inhibit the immune response, in blood vessels to constrict dilated blood vessels, and in smooth muscles of lungs and intestines to relax those muscles. H1-antihistamines interfere with the agonist action of histamine at the H1 receptor and are administered to attenuate inflammatory process in order to treat conditions such as allergic rhinitis, allergic conjunctivitis, and urticaria. H1-antihistamines act on H1 receptors in T-cells to inhibit the immune response, in blood vessels to constrict dilated blood vessels, and in smooth muscles of lungs and intestines to relax those muscles. Allergies causes blood vessel dilation which causes swelling (edema) and fluid leakage. Isothipendyl also inhibits the H1 histamine receptor on bronchiole smooth muscle myocytes. This normally activates the Gq signalling cascade which activates phospholipase C which catalyzes the production of Inositol 1,4,5-trisphosphate (IP3) and Diacylglycerol (DAG). Because of the inhibition, IP3 doesn't activate the release of calcium from the sarcoplasmic reticulum, and DAG doesn't activate the release of calcium into the cytosol of the endothelial cell. This causes a low concentration of calcium in the cytosol, and it, therefore, cannot bind to calmodulin.Calcium bound calmodulin is required for the activation of myosin light chain kinase. This prevents the phosphorylation of myosin light chain 3, causing an accumulation of myosin light chain 3. This causes muscle relaxation, opening up the bronchioles in the lungs, making breathing easier.

Proteins:
Protein kinase C alpha type (PRKCA, P17252); Myosin light chain kinase, smooth muscle (MYLK, Q15746); Histamine H1 receptor (HRH1, P35367); Voltage-dependent P/Q-type calcium channel subunit alpha-1A (CACNA1A, O00555); Voltage-dependent L-type calcium channel subunit beta-1 (CACNB1, Q02641); Voltage-dependent calcium channel subunit alpha-2/delta-2 (CACNA2D2, Q9NY47); Inositol 1,4,5-trisphosphate receptor type 1 (ITPR1, Q14643); Myosin light chain 3 (MYL3, P08590); Calmodulin-1 (CALM1, P0DP23); Phospholipase; Calmodulin; Kinase

Genes in the diagram:
GNAQ, PLCB1, PPP1CB

Compounds and other labels in the diagram:
Calcium; diacylglycerol; Histamine; Inhibition; Inositol 1,4,5-trisphosphate; Isothipendyl; Magnesium; Manganese; Phosphatidylinositol 4,5-bisphosphate; Protein

References:
PMID 29126136, PMID 17139284, PMID 17016423, PMID 6387510, PMID 6385987, PMID 7925473, PMID 12508121, PMID 3417683, PMID 3357795, PMID 2789520, PMID 11118617, PMID 10760467, PMID 9628581, PMID 10198165

Pathway: Isothipendyl H1 Antihistamine Smooth Muscle Relaxation Action Pathway (SMP0174930, PW176616)